Possible Homo sapiens genes, matched automatically to the figure's text: LLGL2, DLG5, SCRIB
Possible Mus musculus genes, matched automatically to the figure's text: Par3, Llgl2, Dlg5, Scrib

Caption: PAR3 (red), DLG5 (blue) and SCRIB (green) usually function as tumor suppressors, preventing tumorigenesis via regulation of the RAC, HIPPO and MAPK/ERK pathways. LLG2 (purple) and APKCζ (orange) are tumor promoters. LLG2 promotes hyperproliferation via the amino acid transport pathway and aPKCζ can promote metastasis via NFκB signaling.
Paper: Polarity proteins in oncogenesis. Maria Fomicheva, et al. Curr Opin Cell Biol. ;62:26-30. PMC7035994, F2
Pathway figure: Polarity proteins in oncogenesis
